Pathway figure: PTCH inhibits SMO and the hedgehog signaling pathway
Paper: Updates on Psoriasis and Cutaneous Oncology. Neal Bhatia, et al. J Clin Aesthet Dermatol. 2014 Jul;7(7 Suppl SC2S5-S22):S5-S22. PMC4204446, F7

Caption: In the absence of the hedgehog ligand, PTCH inhibits SMO and the hedgehog signaling pathway is suppressed.
